Color recycling: metabolization of apocarotenoid degradation products suggests carbon regeneration via primary metabolic pathways
Color recycling: metabolization of apocarotenoid degradation products suggests carbon regeneration via primary metabolic pathways. Julian Koschmieder, et al. Plant Cell Rep. 2022;41(4):961-977. PMC9035014, F1

β-Carotene turnover pathways. β-Carotene oxidation primarily yields β-apocarotenoids of various chain lengths (numbers indicate the reacting double bond position), such as the cleavage product pair β-apo-8′-carotenal and β-cyclocitral shown as an example. Linear apocarotenals are modified by different enzymes which generate apocarotenols, apocarotenoic acids and α, β-unsaturated aocarotenals which might be subjected to further degradation. Alternatively, apocarotenoid–GSH adducts might be formed, which might enter known degradation pathways. Secondary and repeated oxidation of apocarotenoids yields linear apocarotene dialdehydes and as potential end products cytotoxic methylglyoxal (C3) and glyoxal (C2). The GSH-dependent glyoxalase pathway represents their predominant detoxification pathway yielding products which can enter primary metabolism. AKR aldo–keto reductase, ADR aldehyde reductase, AER 2-alkenal reductase, ALDH aldehyde dehydrogenase. Arrows with solid lines indicate identified pathways, while dotted lines indicate putative pathways
